Relations of Homo sapiens (5Z,9E,14Z)-(8xi,11R,12S)-11,12-epoxy-8-hydroxyicosa-5,9,14-trienoate in Recon X, through Pathway Commons
These relations were computed from reaction records, so a cited paper may support only one of the underlying steps.

(5Z,9E,14Z)-(8xi,11R,12S)-11,12-epoxy-8-hydroxyicosa-5,9,14-trienoate is produced from (5Z,9E,12S,14Z)-8,11,12-trihydroxyicosa-5,9,14-trienoate [PMID 3942774].
(5Z,9E,14Z)-(8xi,11R,12S)-11,12-epoxy-8-hydroxyicosa-5,9,14-trienoate is used to produce (5Z,9E,12S,14Z)-8,11,12-trihydroxyicosa-5,9,14-trienoate [PMID 3942774].
(5Z,9E,14Z)-(8xi,11R,12S)-11,12-epoxy-8-hydroxyicosa-5,9,14-trienoate reacts with glutathionate(1-) [PMID 9755286].